Pathway: XMP biosynthesis via salvage pathway
Organism: Jannaschia sp. (strain CCS1)

Class: Purine metabolism

Sub-pathway: XMP from xanthine
Step 1 of 1: Xanthine-guanine phosphoribosyltransferase, gene gpt (Jann_2477), UniProt Q28PG8, EC 2.4.2.-, 2.4.2.22
  guanine + 5-phospho-alpha-D-ribose 1-diphosphate => GMP + diphosphate [RHEA:25424]
  xanthine + 5-phospho-alpha-D-ribose 1-diphosphate => XMP + diphosphate [RHEA:10800]
  hypoxanthine + 5-phospho-alpha-D-ribose 1-diphosphate => IMP + diphosphate [RHEA:17973]
  Cofactors: Mg(2+)
  Location: Cell inner membrane; Peripheral membrane protein
  Evidence for the pathway: by sequence model
